Organism: Listeria welshimeri serovar 6b (strain ATCC 35897 / DSM 20650 / CCUG 15529 / CIP 8149 / NCTC 11857 / SLCC 5334 / V8)

Sub-pathway: (S)-dihydroorotate from bicarbonate
Step 1 of 3: Carbamoyl phosphate synthase large chain, gene carB (lwe1854), UniProt A0AJU0, EC 6.3.4.16, 6.3.5.5
  hydrogencarbonate + L-glutamine + 2 ATP + H2O = carbamoyl phosphate + L-glutamate + 2 ADP + phosphate + 2 H(+) [RHEA:18633]
  hydrogencarbonate + NH4(+) + 2 ATP = carbamoyl phosphate + 2 ADP + phosphate + 2 H(+) [RHEA:18029]
  Cofactors: Mg(2+), Mn(2+)
  Evidence for the pathway: by sequence model
Step 2 of 3: Aspartate carbamoyltransferase catalytic subunit, gene pyrB (lwe1857), UniProt A0AJU3, EC 2.1.3.2
  carbamoyl phosphate + L-aspartate = N-carbamoyl-L-aspartate + phosphate + H(+) [RHEA:20013]
  Function: Catalyzes the condensation of carbamoyl phosphate and aspartate to form carbamoyl aspartate and inorganic phosphate, the committed step in the de novo pyrimidine nucleotide biosynthesis pathway.
  Evidence for the pathway: by sequence model
Step 3 of 3: Dihydroorotase, gene pyrC (lwe1856), UniProt A0AJU2, EC 3.5.2.3
  (S)-dihydroorotate + H2O = N-carbamoyl-L-aspartate + H(+) [RHEA:24296]
  Cofactors: Zn(2+)
  Function: Catalyzes the reversible cyclization of carbamoyl aspartate to dihydroorotate.
  Evidence for the pathway: by sequence model

Sub-pathway: orotate from (S)-dihydroorotate (NAD(+) route)
Step 1 of 1: Dihydroorotate dehydrogenase B (NAD(+)), catalytic subunit, gene pyrD (lwe1852), UniProt A0AJT8, EC 1.3.1.14
  (S)-dihydroorotate + NAD(+) = orotate + NADH + H(+) [RHEA:13513]
  Cofactors: FMN
  Location: Cytoplasm
Step 1 of 1: Dihydroorotate dehydrogenase B (NAD(+)), electron transfer subunit, gene pyrK (lwe1853), UniProt A0AJT9
  Cofactors: [2Fe-2S] cluster, FAD
  Function: Responsible for channeling the electrons from the oxidation of dihydroorotate from the FMN redox center in the PyrD type B subunit to the ultimate electron acceptor NAD(+).
  Evidence for the pathway: by sequence model

Sub-pathway: UMP from orotate
Step 2 of 2: Orotidine 5'-phosphate decarboxylase, gene pyrF (lwe1851), UniProt A0AJT7, EC 4.1.1.23
  orotidine 5'-phosphate + H(+) = UMP + CO2 [RHEA:11596]
  Function: Catalyzes the decarboxylation of orotidine 5'-monophosphate (OMP) to uridine 5'-monophosphate (UMP).
  Evidence for the pathway: by sequence model

Pathway: UMP biosynthesis via de novo pathway (pyrimidine metabolism) in Listeria welshimeri serovar 6b (strain ATCC 35897 / DSM 20650 / CCUG 15529 / CIP 8149 / NCTC 11857 / SLCC 5334 / V8).
